Compound: Chlorprothixene
KEGG compound C07953

Properties
Formula: C18H18ClNS
Exact mass: 315.0848
Mol weight: 315.86

Comment
Same as: D00790

Cross-references
CAS: 113-59-7
PubChem: 10154
NIKKAJI: J52.995H
